Compound: beta-Alanyl-CoA
KEGG compound C02335

Properties
- Formula: C24H41N8O17P3S
- Exact mass: 838.1523
- Mol weight: 838.61

Reactions
- beta-Alanine <=> beta-Alanyl-CoA (R00914, EC 2.8.3.-)
- beta-Alanyl-CoA <=> Propenoyl-CoA + Ammonia (R03046, EC 4.3.1.6)

Pathways
- beta-Alanine metabolism (map00410)
- Propanoate metabolism (map00640)

Cross-references
- PubChem: 5385
- ChEBI: 15507
- J-GLOBAL: J2.736.237K
